Reaction catalysed:
- (indol-3-yl)acetate + ATP + CoA = (indol-3-yl)acetyl-CoA + AMP + diphosphate
Rhea reactions: (indol-3-yl)acetate + ATP + CoA = (indol-3-yl)acetyl-CoA + AMP + diphosphate (RHEA:69715)

Swiss-Prot proteins (1 in 1 organisms):
- Aromatoleum aromaticum (strain DSM 19018 / LMG 30748 / EbN1) (Azoarcus sp. (strain EbN1)): iaaB (Q5P603)

This is EC 6.2.1.75, indoleacetate--CoA ligase.
Class: Ligases (EC 6.-.-.-) > Forming carbon-sulfur bonds (EC 6.2.-.-) > Acid--thiol ligases (EC 6.2.1.-)
Comments:
- The enzyme, characterized from the bacterium Aromatoleum aromaticum, is involved in degradation of (indol-3-yl)acetate.
- It is also active with phenylacetate and the non-physiological compound (2-naphthyl)acetate.
